MNXR204118: reaction in the MetaNetX namespace

Reaction: D-glucuronate + 4-acetamidophenol + H(+) = acetaminophen O-beta-D-glucosiduronic acid + H2O
Mass and charge balanced.
Compounds:
- D-glucuronate (MNXM1105765; chebi:58720), C6H9O7, charge -1, SMILES O=C([O-])[C@H]1OC(O)[C@H](O)[C@@H](O)[C@@H]1O
- 4-acetamidophenol (MNXM1944; chebi:46195), C8H9NO2, charge 0, SMILES CC(=O)NC1=CC=C(O)C=C1
- H(+) (MNXM1; mnx:PROTON), H, charge 1, SMILES [H+]
- acetaminophen O-beta-D-glucosiduronic acid (MNXM490961; chebi:32636), C14H17NO8, charge 0, SMILES CC(=O)NC1=CC=C(O[C@@H]2O[C@H](C(=O)O)[C@@H](O)[C@H](O)[C@H]2O)C=C1
- H2O (WATER; mnx:WATER), H2O, charge 0, SMILES [H]O[H]

The same reaction in each source database:
- VMH ACMPGLU_GLCAASE: Water + Acetaminophen glucuronide => D-glucuronate + acetaminophen/ paracetamol
- VMH ACMPGLU_GLCAASEe: Water + Acetaminophen glucuronide => D-glucuronate + acetaminophen/ paracetamol
- VMH ACMPGLU_GLCAASEepp: Water + Acetaminophen glucuronide => D-glucuronate + acetaminophen/ paracetamol
